# ABF1 regulon (part 1 of 3)

Organism: Arabidopsis thaliana
Source: PlantRegMap

Targets (1145):
- GPAT2 (AT1G02390), glycerol-3-phosphate acyltransferase 2: ChIP-seq (seedling)
- RAB28 (AT1G03120), responsive to abscisic acid 28: ChIP-seq (seedling)
- PSAD-2 (AT1G03130), photosystem I subunit D-2: ChIP-seq (seedling)
- AT1G03370, C2 calcium/lipid-binding and GRAM domain containing protein: ChIP-seq (seedling)
- ERF10 (AT1G03800), ERF domain protein 10: ChIP-seq (seedling)
- ABCI19 (AT1G03905), P-loop containing nucleoside triphosphate hydrolases superfamily protein: ChIP-seq (seedling)
- AT1G04960, golgin family A protein (DUF1664): ChIP-seq (seedling)
- AT1G05120, Helicase protein with RING/U-box domain-containing protein: ChIP-seq (seedling)
- AT1G05440, C-8 sterol isomerase: ChIP-seq (seedling)
- NTMC2T2.1 (AT1G05500), Calcium-dependent lipid-binding (CaLB domain) family protein: ChIP-seq (seedling)
- CALS1 (AT1G05570), callose synthase 1: ChIP-seq (seedling)
- AT1G05840, Eukaryotic aspartyl protease family protein: ChIP-seq (seedling)
- ARI5 (AT1G05890), RING/U-box superfamily protein: ChIP-seq (seedling)
- PDS1 (AT1G06570), 4-hydroxyphenylpyruvate dioxygenase: ChIP-seq (seedling)
- SLP1 (AT1G07010), Calcineurin-like metallo-phosphoesterase superfamily protein: ChIP-seq (seedling)
- AT1G07310, Calcium-dependent lipid-binding (CaLB domain) family protein: ChIP-seq (seedling)
- RPL4 (AT1G07320), ribosomal protein L4: ChIP-seq (seedling)
- HAI2 (AT1G07430), highly ABA-induced PP2C protein 2: ChIP-seq (seedling)
- AT1G07470, Transcription factor IIA, alpha/beta subunit: ChIP-seq (seedling)
- AT1G07480, Transcription factor IIA, alpha/beta subunit: ChIP-seq (seedling)
- AT1G07500, uncharacterized protein: ChIP-seq (seedling)
- ftsh10 (AT1G07510), FTSH protease 10: ChIP-seq (seedling)
- PLL5 (AT1G07630), pol-like 5: ChIP-seq (seedling)
- AT1G07830, ribosomal protein L29 family protein: ChIP-seq (seedling)
- VPS41 (AT1G08190), vacuolar protein sorting 41: ChIP-seq (seedling)
- AXS2 (AT1G08200), UDP-D-apiose/UDP-D-xylose synthase 2: ChIP-seq (seedling)
- AT1G08390, recQ-mediated instability-like protein: ChIP-seq (seedling)
- CAX11 (AT1G08960), cation exchanger 11: ChIP-seq (seedling)
- CRT1b (AT1G09210), calreticulin 1b: ChIP-seq (seedling)
- ATP-PRT2 (AT1G09795), ATP phosphoribosyl transferase 2: ChIP-seq (seedling)
- XBCP3 (AT1G09850), xylem bark cysteine peptidase 3: ChIP-seq (seedling)
- GSTU18 (AT1G10360), glutathione S-transferase TAU 18: ChIP-seq (seedling)
- AT1G10652: ChIP-seq (seedling)
- AT1G11160, Transducin/WD40 repeat-like superfamily protein: ChIP-seq (seedling)
- AT1G11210, cotton fiber protein, putative (DUF761): ChIP-seq (seedling)
- PYM (AT1G11400), partner of Y14-MAGO: ChIP-seq (seedling)
- AT1G11480, eukaryotic translation initiation factor-like protein: ChIP-seq (seedling)
- AT1G11785, uncharacterized protein: ChIP-seq (seedling)
- SRS (AT1G11870), Seryl-tRNA synthetase: ChIP-seq (seedling)
- NRT1.1 (AT1G12110), nitrate transporter 1.1: ChIP-seq (seedling)
- AT1G12300, Tetratricopeptide repeat (TPR)-like superfamily protein: ChIP-seq (seedling)
- PHR1 (AT1G12370), photolyase 1: ChIP-seq (seedling)
- HPR3 (AT1G12550), D-isomer specific 2-hydroxyacid dehydrogenase family protein: ChIP-seq (seedling)
- RPF1 (AT1G12700), RNA processing FACTOR: ChIP-seq (seedling)
- AT1G12810, proline-rich family protein: ChIP-seq (seedling)
- AT1G12830, nucleolin: ChIP-seq (seedling)
- DET3 (AT1G12840), vacuolar ATP synthase subunit C (VATC) / V-ATPase C subunit / vacuolar proton pump C subunit (DET3): ChIP-seq (seedling)
- CYP71B2 (AT1G13080), cytochrome P450, family 71, subfamily B, polypeptide 2: ChIP-seq (seedling)
- ST4C (AT1G13430), sulfotransferase 4C: ChIP-seq (seedling)
- AT1G14060, GCK domain-containing protein: ChIP-seq (seedling)
- AT1G14070: ChIP-seq (seedling)
- FUT8 (AT1G14100), fucosyltransferase 8: ChIP-seq (seedling)
- AT1G14185, Glucose-methanol-choline (GMC) oxidoreductase family protein: ChIP-seq (seedling)
- AT1G14270, CAAX amino terminal protease family protein: ChIP-seq (seedling)
- PKS2 (AT1G14280), phytochrome kinase substrate 2: ChIP-seq (seedling)
- THH1 (AT1G14530), tobamovirus multiplication-like protein (DUF1084): ChIP-seq (seedling)
- RDR1 (AT1G14790), RNA-dependent RNA polymerase 1: ChIP-seq (seedling)
- HMGA (AT1G14900), high mobility group A: ChIP-seq (seedling)
- AT1G15045: ChIP-seq (seedling)
- AT1G15150, MATE efflux family protein: ChIP-seq (seedling)
- AT1G15180, MATE efflux family protein: ChIP-seq (seedling)
- AT1G15230, uncharacterized protein: ChIP-seq (seedling)
- AT1G15320, seed dormancy control protein: ChIP-seq (seedling)
- AT1G15330, Cystathionine beta-synthase (CBS) protein: ChIP-seq (seedling)
- AVP1 (AT1G15690), Inorganic H pyrophosphatase family protein: ChIP-seq (seedling)
- LHCB6 (AT1G15820), light harvesting complex photosystem II subunit 6: ChIP-seq (seedling)
- WAKL2 (AT1G16130), wall associated kinase-like 2: ChIP-seq (seedling)
- AT1G16870, mitochondrial 28S ribosomal protein S29-like protein: ChIP-seq (seedling)
- ILP1 (AT1G17210), IAP-like protein 1: ChIP-seq (seedling)
- FUG1 (AT1G17220), Translation initiation factor 2, small GTP-binding protein: ChIP-seq (seedling)
- EER4 (AT1G17440), Transcription initiation factor TFIID subunit A: ChIP-seq (seedling)
- TRFL3 (AT1G17460), TRF-like 3: ChIP-seq (seedling)
- ABCG11 (AT1G17840), white-brown complex-like protein: ChIP-seq (seedling)
- AT1G17850, Rhodanese/Cell cycle control phosphatase superfamily protein: ChIP-seq (seedling)
- AT1G17860, Kunitz family trypsin and protease inhibitor protein: ChIP-seq (seedling)
- AT1G18090, 5'-3' exonuclease family protein: ChIP-seq (seedling)
- EBS5 (AT1G18260), HCP-like superfamily protein: ChIP-seq (seedling)
- AT1G18850, uncharacterized protein: ChIP-seq (seedling)
- AT1G18940, Nodulin-like / Major Facilitator Superfamily protein: ChIP-seq (seedling)
- AT1G19540, NmrA-like negative transcriptional regulator family protein: ChIP-seq (seedling)
- AT1G19980, cytomatrix protein-like protein: ChIP-seq (seedling)
- TUB5 (AT1G20010), tubulin beta-5 chain: ChIP-seq (seedling)
- AT1G20225, Thioredoxin superfamily protein: ChIP-seq (seedling)
- AT1G20230, Pentatricopeptide repeat (PPR) superfamily protein: ChIP-seq (seedling)
- AT1G20270, 2-oxoglutarate (2OG) and Fe(II)-dependent oxygenase superfamily protein: ChIP-seq (seedling)
- DRT112 (AT1G20340), Cupredoxin superfamily protein: ChIP-seq (seedling)
- TIM17-1 (AT1G20350), translocase inner membrane subunit 17-1: ChIP-seq (seedling)
- AT1G20490, AMP-dependent synthetase and ligase family protein: ChIP-seq (seedling)
- OPCL1 (AT1G20510), OPC-8:0 CoA ligase1: ChIP-seq (seedling)
- AT1G20515, ncRNA: ChIP-seq (seedling)
- AT1G20816, outer envelope pore-like protein: ChIP-seq (seedling)
- CDKB2;2 (AT1G20930), cyclin-dependent kinase B2;2: ChIP-seq (seedling)
- AT1G21070, Nucleotide-sugar transporter family protein: ChIP-seq (seedling)
- AT1G21350, Thioredoxin superfamily protein: ChIP-seq (seedling)
- AT1G21440, Phosphoenolpyruvate carboxylase family protein: ChIP-seq (seedling)
- EMB1968 (AT1G21690), ATPase family associated with various cellular activities (AAA): ChIP-seq (seedling)
- ZYP1a (AT1G22260), Myosin heavy chain-related protein: ChIP-seq (seedling)
- AT1G22270, Trm112p-like protein: ChIP-seq (seedling)
- UGT85A2 (AT1G22360), UDP-glucosyl transferase 85A2: ChIP-seq (seedling)
- PATL2 (AT1G22530), PATELLIN 2: ChIP-seq (seedling)
- FRO3 (AT1G23020), ferric reduction oxidase 3: ChIP-seq (seedling)
- AT1G23052, ncRNA: ChIP-seq (seedling)
- EMB2421 (AT1G24340), FAD/NAD(P)-binding oxidoreductase family protein: ChIP-seq (seedling)
- MAP70-2 (AT1G24764), microtubule-associated proteins 70-2: ChIP-seq (seedling)
- AT1G25275, thionin-like protein: ChIP-seq (seedling)
- AT1G26420, FAD-binding Berberine family protein: ChIP-seq (seedling)
- AT1G27350, Ribosome associated membrane protein RAMP4: ChIP-seq (seedling)
- AT1G27470, transducin family protein / WD-40 repeat family protein: ChIP-seq (seedling)
- AT1G27480, alpha/beta-Hydrolases superfamily protein: ChIP-seq (seedling)
- EX2 (AT1G27510), UvrB/UvrC domain protein (DUF3506): ChIP-seq (seedling)
- AT1G27520, Glycosyl hydrolase family 47 protein: ChIP-seq (seedling)
- BBX13 (AT1G28050), B-box type zinc finger protein with CCT domain-containing protein: ChIP-seq (seedling)
- AT1G28530, deneddylase: ChIP-seq (seedling)
- AT1G28540, uncharacterized protein: ChIP-seq (seedling)
- NUDX15 (AT1G28960), nudix hydrolase homolog 15: ChIP-seq (seedling)
- AT1G29025, Calcium-binding EF-hand family protein: ChIP-seq (seedling)
- AT1G29179, cysteine/histidine-rich C1 domain protein: ChIP-seq (seedling)
- AT1G29500, SAUR-like auxin-responsive protein family: ChIP-seq (seedling)
- AT1G29680, histone acetyltransferase (DUF1264): ChIP-seq (seedling)
- AT1G29820, Magnesium transporter CorA-like family protein: ChIP-seq (seedling)
- GA2OX2 (AT1G30040), gibberellin 2-oxidase: ChIP-seq (seedling)
- AT1G30260, galactosyltransferase family protein: ChIP-seq (seedling)
- AT1G30860, RING/U-box superfamily protein: ChIP-seq (seedling)
- PSAF (AT1G31330), photosystem I subunit F: ChIP-seq (seedling)
- KUF1 (AT1G31350), KAR-UP F-box 1: ChIP-seq (seedling)
- AT1G31440, SH3 domain-containing protein: ChIP-seq (seedling)
- NFD4 (AT1G31470), Major facilitator superfamily protein: ChIP-seq (seedling)
- AT1G31750, proline-rich family protein: ChIP-seq (seedling)
- PUT1 (AT1G31820), Amino acid permease family protein: ChIP-seq (seedling)
- HSFA1D (AT1G32330), heat shock transcription factor A1D: ChIP-seq (seedling)
- FdC2 (AT1G32550), 2Fe-2S ferredoxin-like superfamily protein: ChIP-seq (seedling)
- AtLEA4-1 (AT1G32560), Late embryogenesis abundant protein, group 1 protein: ChIP-seq (seedling)
- AT1G33480, RING/U-box superfamily protein: ChIP-seq (seedling)
- AT1G34640, peptidase: ChIP-seq (seedling)
- AT1G35780, N-lysine methyltransferase: ChIP-seq (seedling)
- ACC2 (AT1G36180), acetyl-CoA carboxylase 2: ChIP-seq (seedling)
- LCV2 (AT1G43130), uncharacterized protein: ChIP-seq (seedling)
- AT1G44050, Cysteine/Histidine-rich C1 domain family protein: ChIP-seq (seedling)
- CYCA1;1 (AT1G44110), Cyclin A1;1: ChIP-seq (seedling)
- AT1G44160, HSP40/DnaJ peptide-binding protein: ChIP-seq (seedling)
- ILL6 (AT1G44350), IAA-amino acid hydrolase ILR1-like 6: ChIP-seq (seedling)
- AT1G44830, Integrase-type DNA-binding superfamily protein: ChIP-seq (seedling)
- RD21A (AT1G47128), Granulin repeat cysteine protease family protein: ChIP-seq (seedling)
- 5PTASE11 (AT1G47510), inositol polyphosphate 5-phosphatase 11: ChIP-seq (seedling)
- AT1G47530, MATE efflux family protein: ChIP-seq (seedling)
- AT1G47980, desiccation-like protein: ChIP-seq (seedling)
- AT1G48100, Pectin lyase-like superfamily protein: ChIP-seq (seedling)
- NPSN12 (AT1G48240), Putative plant snare 12: ChIP-seq (seedling)
- AT1G48280, hydroxyproline-rich glycoprotein family protein: ChIP-seq (seedling)
- AT1G48540, Outer arm dynein light chain 1 protein: ChIP-seq (seedling)
- GDC1 (AT1G50900), Ankyrin repeat family protein: ChIP-seq (seedling)
- AT1G52342, uncharacterized protein: ChIP-seq (seedling)
- IAA6 (AT1G52830), indole-3-acetic acid 6: ChIP-seq (seedling)
- TLP7 (AT1G53320), tubby like protein 7: ChIP-seq (seedling)
- AT1G53625, uncharacterized protein: ChIP-seq (seedling)
- MED9 (AT1G55080), mediator of RNA polymerase II transcription subunit-like protein: ChIP-seq (seedling)
- AT1G55820, lysine-specific demethylase, putative (DUF1296): ChIP-seq (seedling)
- CSLE1 (AT1G55850), cellulose synthase like E1: ChIP-seq (seedling)
- AT1G56040, HEAT/U-box protein: ChIP-seq (seedling)
- AT1G56045, Ribosomal protein L41 family: ChIP-seq (seedling)
- AT1G56085, Cyclophilin: ChIP-seq (seedling)
- AT1G57770, FAD/NAD(P)-binding oxidoreductase family protein: ChIP-seq (seedling)
- ZW9 (AT1G58270), TRAF-like family protein: ChIP-seq (seedling)
- XF1 (AT1G58440), FAD/NAD(P)-binding oxidoreductase family protein: ChIP-seq (seedling)
- AT1G60380, NAC (No Apical Meristem) domain transcriptional regulator superfamily protein: ChIP-seq (seedling)
- AT1G62030, Cysteine/Histidine-rich C1 domain family protein: ChIP-seq (seedling)
- AT1G62305, Core-2/I-branching beta-1,6-N-acetylglucosaminyltransferase family protein: ChIP-seq (seedling)
- AT1G62422, uncharacterized protein: ChIP-seq (seedling)
- FMO GS-OX4 (AT1G62570), flavin-monooxygenase glucosinolate S-oxygenase 4: ChIP-seq (seedling)
- AT1G62780, dimethylallyl, adenosine tRNA methylthiotransferase: ChIP-seq (seedling)
- TOM7-2 (AT1G64220), translocase of outer membrane 7 kDa subunit 2: ChIP-seq (seedling)
- RHD1 (AT1G64440), NAD(P)-binding Rossmann-fold superfamily protein: ChIP-seq (seedling)
- AT1G66130, NAD(P)-binding Rossmann-fold superfamily protein: ChIP-seq (seedling)
- AT1G66190, uncharacterized protein: ChIP-seq (seedling)
- AT1G66780, MATE efflux family protein: ChIP-seq (seedling)
- AT1G66830, Leucine-rich repeat protein kinase family protein: ChIP-seq (seedling)
- TRM22 (AT1G67040), DnaA initiator-associating protein: ChIP-seq (seedling)
- DIN9 (AT1G67070), Mannose-6-phosphate isomerase, type I: ChIP-seq (seedling)
- AE7 (AT1G68310), MIP18 family protein (DUF59): ChIP-seq (seedling)
- AT1G68580, Agenet and bromo-adjacent homology (BAH) domain-containing protein: ChIP-seq (seedling)
- AT1G68650, Uncharacterized protein family (UPF0016): ChIP-seq (seedling)
- NUDX1 (AT1G68760), nudix hydrolase 1: ChIP-seq (seedling)
- AMY3 (AT1G69830), alpha-amylase-like 3: ChIP-seq (seedling)
- LGT8 (AT1G70090), glucosyl transferase family 8: ChIP-seq (seedling)
- AT1G71000, Chaperone DnaJ-domain superfamily protein: ChIP-seq (seedling)
- AT1G71070, Core-2/I-branching beta-1,6-N-acetylglucosaminyltransferase family protein: ChIP-seq (seedling)
- EBS1 (AT1G71220), EMS-MUTAGENIZED BRI1 SUPPRESSOR 1: ChIP-seq (seedling)
- PDE338 (AT1G71720), Nucleic acid-binding proteins superfamily: ChIP-seq (seedling)
- AT1G72020, TonB-dependent heme receptor A: ChIP-seq (seedling)
- AT1G72030, Acyl-CoA N-acyltransferases (NAT) superfamily protein: ChIP-seq (seedling)
- AT1G72100, late embryogenesis abundant domain-containing protein / LEA domain-containing protein: ChIP-seq (seedling)
- AT1G72240, uncharacterized protein: ChIP-seq (seedling)
- AT1G72250, Di-glucose binding protein with Kinesin motor domain-containing protein: ChIP-seq (seedling)
- AT1G72500, inter alpha-trypsin inhibitor, heavy chain-like protein: ChIP-seq (seedling)
- AT1G72570, Integrase-type DNA-binding superfamily protein: ChIP-seq (seedling)
- AT1G73050, Glucose-methanol-choline (GMC) oxidoreductase family protein: ChIP-seq (seedling)
- LPA3 (AT1G73060), Low PSII Accumulation 3: ChIP-seq (seedling)
- AT1G73110, P-loop containing nucleoside triphosphate hydrolases superfamily protein: ChIP-seq (seedling)
- GTE3 (AT1G73150), global transcription factor group E3: ChIP-seq (seedling)
- AT1G73160, UDP-Glycosyltransferase superfamily protein: ChIP-seq (seedling)
- AT1G73570, HCP-like superfamily protein: ChIP-seq (seedling)
- AT1G73602: ChIP-seq (seedling)
- MYB122 (AT1G74080), myb domain protein 122: ChIP-seq (seedling)
- SOT18 (AT1G74090), desulfo-glucosinolate sulfotransferase 18: ChIP-seq (seedling)
- AT1G74120, Mitochondrial transcription termination factor family protein: ChIP-seq (seedling)
- AT1G74130, Rhomboid-related intramembrane serine protease family protein: ChIP-seq (seedling)
- BZR1 (AT1G75080), Brassinosteroid signaling positive regulator (BZR1) family protein: ChIP-seq (seedling)
- LQY1 (AT1G75690), DnaJ/Hsp40 cysteine-rich domain superfamily protein: ChIP-seq (seedling)
- PETE1 (AT1G76100), plastocyanin 1: ChIP-seq (seedling)
- AT1G76220, hypothetical protein (DUF241): ChIP-seq (seedling)
- AT1G76400, Ribophorin I: ChIP-seq (seedling)
- AT1G76700, DNAJ heat shock N-terminal domain-containing protein: ChIP-seq (seedling)
- COG0212 (AT1G76730), NagB/RpiA/CoA transferase-like superfamily protein: ChIP-seq (seedling)
- AT1G76740, uncharacterized protein: ChIP-seq (seedling)
- AT1G76980, patatin-like phospholipase domain protein: ChIP-seq (seedling)
- VPS45 (AT1G77140), vacuolar protein sorting 45: ChIP-seq (seedling)
- AT1G77200, Integrase-type DNA-binding superfamily protein: ChIP-seq (seedling)
- AT1G77370, Glutaredoxin family protein: ChIP-seq (seedling)
- CYCA1;2 (AT1G77390), CYCLIN A1;2: ChIP-seq (seedling)
- AT1G77480, Eukaryotic aspartyl protease family protein: ChIP-seq (seedling)
- LAX3 (AT1G77690), uncharacterized protein: ChIP-seq (seedling)
- AT1G77765, uncharacterized protein: ChIP-seq (seedling)
- AT1G77810, Galactosyltransferase family protein: ChIP-seq (seedling)
- AT1G77932, FANTASTIC four protein, putative (DUF3049): ChIP-seq (seedling)
- AT1G78020, senescence-associated family protein, putative (DUF581): ChIP-seq (seedling)
- AT1G78280, transferases, transferring glycosyl groups: ChIP-seq (seedling)
- AT1G78310, VQ motif-containing protein: ChIP-seq (seedling)
- AT1G78410, VQ motif-containing protein: ChIP-seq (seedling)
- AT1G78915, Tetratricopeptide repeat (TPR)-like superfamily protein: ChIP-seq (seedling)
- MC4 (AT1G79340), metacaspase 4: ChIP-seq (seedling)
- ALDH5F1 (AT1G79440), aldehyde dehydrogenase 5F1: ChIP-seq (seedling)
- ALIS5 (AT1G79450), ALA-interacting subunit 5: ChIP-seq (seedling)
- AT1G79660, ephrin-A3 protein: ChIP-seq (seedling)
- NADP-ME4 (AT1G79750), NADP-malic enzyme 4: ChIP-seq (seedling)
- CBSX4 (AT1G80090), Cystathionine beta-synthase (CBS) family protein: ChIP-seq (seedling)
- PP2-B11 (AT1G80110), phloem protein 2-B11: ChIP-seq (seedling)
- PTAC17 (AT1G80480), plastid transcriptionally active 17: ChIP-seq (seedling)
- HA9 (AT1G80660), H[+]-ATPase 9: ChIP-seq (seedling)
- ABCG7 (AT2G01320), ABC-2 type transporter family protein: ChIP-seq (seedling)
- PAP7 (AT2G01880), purple acid phosphatase 7: ChIP-seq (seedling)
- AT2G02160, CCCH-type zinc finger family protein: ChIP-seq (seedling)
- PP2-B10 (AT2G02360), phloem protein 2-B10: ChIP-seq (seedling)
- AT2G02370, SNARE associated Golgi protein family: ChIP-seq (seedling)
- UTR1 (AT2G02810), UDP-galactose transporter 1: ChIP-seq (seedling)
- AT2G03240, EXS (ERD1/XPR1/SYG1) family protein: ChIP-seq (seedling)
- AT2G03290, emp24/gp25L/p24 family/GOLD family protein: ChIP-seq (seedling)
- AT2G05812, ncRNA: ChIP-seq (seedling)
- XTH4 (AT2G06850), xyloglucan endotransglucosylase/hydrolase 4: ChIP-seq (seedling)
- SQN (AT2G15790), peptidyl-prolyl cis-trans isomerase / cyclophilin-40 (CYP40) / rotamase: ChIP-seq (seedling)
- AT2G15830, uncharacterized protein: ChIP-seq (seedling)
- MEE14 (AT2G15890), maternal effect embryo arrest 14: ChIP-seq (seedling)
- AT2G16365, F-box family protein: ChIP-seq (seedling)
- ROC3 (AT2G16600), rotamase CYP 3: ChIP-seq (seedling)
- AT2G16660, Major facilitator superfamily protein: ChIP-seq (seedling)
- AT2G17600, Cysteine/Histidine-rich C1 domain family protein: ChIP-seq (seedling)
- MEE16 (AT2G18650), RING/U-box superfamily protein: ChIP-seq (seedling)
- DGK3 (AT2G18730), diacylglycerol kinase 3: ChIP-seq (seedling)
- AT2G18890, Protein kinase superfamily protein: ChIP-seq (seedling)
- AT2G19650, Cysteine/Histidine-rich C1 domain family protein: ChIP-seq (seedling)
- PRF5 (AT2G19770), profilin 5: ChIP-seq (seedling)
- AT2G20142, Toll-Interleukin-Resistance (TIR) domain family protein: ChIP-seq (seedling)
- AT2G20400, myb-like HTH transcriptional regulator family protein: ChIP-seq (seedling)
- GCL2 (AT2G20770), GCR2-like 2: ChIP-seq (seedling)
- AT2G20940, transmembrane protein, putative (DUF1279): ChIP-seq (seedling)
- AT2G20950, phospholipase-like protein (PEARLI 4) family protein: ChIP-seq (seedling)
- AT2G21187, ncRNA: ChIP-seq (seedling)
- LEA (AT2G21490), dehydrin LEA: ChIP-seq (seedling)
- AT2G21500, RING/U-box superfamily protein: ChIP-seq (seedling)
- AT2G21510, DNAJ heat shock N-terminal domain-containing protein: ChIP-seq (seedling)
- UBA1A (AT2G22090), RNA-binding (RRM/RBD/RNP motifs) family protein: ChIP-seq (seedling)
- AT2G22530, Alkaline-phosphatase-like family protein: ChIP-seq (seedling)
- AT2G22650, FAD-dependent oxidoreductase family protein: ChIP-seq (seedling)
- AT2G22660, DNA-binding protein, putative (duplicated DUF1399): ChIP-seq (seedling)
- scpl10 (AT2G23000), serine carboxypeptidase-like 10: ChIP-seq (seedling)
- AT2G23120, Late embryogenesis abundant protein, group 6: ChIP-seq (seedling)
- WRKY15 (AT2G23320), WRKY DNA-binding protein 15: ChIP-seq (seedling)
- AT2G23370, cyclin delta-3: ChIP-seq (seedling)
- CLF (AT2G23380), SET domain-containing protein: ChIP-seq (seedling)
- AT2G23390, acyl-CoA: ChIP-seq (seedling)
- RTNLB13 (AT2G23640), Reticulan like protein B13: ChIP-seq (seedling)
- AT2G23690, HTH-type transcriptional regulator: ChIP-seq (seedling)
- PRPL35 (AT2G24090), Ribosomal protein L35: ChIP-seq (seedling)
- GDU4 (AT2G24762), glutamine dumper 4: ChIP-seq (seedling)
- COL3 (AT2G24790), CONSTANS-like 3: ChIP-seq (seedling)
- SDF2 (AT2G25110), stromal cell-derived factor 2-like protein precursor: ChIP-seq (seedling)
- AT2G25200, hypothetical protein (DUF868): ChIP-seq (seedling)
- AT2G25964, uncharacterized protein: ChIP-seq (seedling)
- KCS10 (AT2G26250), 3-ketoacyl-CoA synthase 10: ChIP-seq (seedling)
- WEB1 (AT2G26570), WEAK CHLOROPLAST MOVEMENT UNDER BLUE LIGHT-like protein (DUF827): ChIP-seq (seedling)
- SCAB1 (AT2G26770), plectin-like protein: ChIP-seq (seedling)
- CYP705A9 (AT2G27010), cytochrome P450, family 705, subfamily A, polypeptide 9: ChIP-seq (seedling)
- AT2G27590, S-adenosyl-L-methionine-dependent methyltransferases superfamily protein: ChIP-seq (seedling)
- PD1 (AT2G27820), prephenate dehydratase 1: ChIP-seq (seedling)
- AT2G28460, Cysteine/Histidine-rich C1 domain family protein: ChIP-seq (seedling)
- AT2G28940, Protein kinase superfamily protein: ChIP-seq (seedling)
- UGT71C2 (AT2G29740), UDP-glucosyl transferase 71C2: ChIP-seq (seedling)
- C4H (AT2G30490), cinnamate-4-hydroxylase: ChIP-seq (seedling)
- AT2G30945, ncRNA: ChIP-seq (seedling)
- ATNTH1 (AT2G31450), DNA glycosylase superfamily protein: ChIP-seq (seedling)
- AT2G31560, signal transducer/transcription protein, putative (DUF1685): ChIP-seq (seedling)
- AT2G31800, Integrin-linked protein kinase family: ChIP-seq (seedling)
- PUR ALPHA-1 (AT2G32080), purin-rich alpha 1: ChIP-seq (seedling)
- AT2G32650, RmlC-like cupins superfamily protein: ChIP-seq (seedling)
- AT2G33847, uncharacterized protein: ChIP-seq (seedling)
- AT2G34186, uncharacterized protein: ChIP-seq (seedling)
- LHB1B1 (AT2G34430), light-harvesting chlorophyll-protein complex II subunit B1: ChIP-seq (seedling)
- AT2G34930, disease resistance family protein / LRR family protein: ChIP-seq (seedling)
- AT2G35040, AICARFT/IMPCHase bienzyme family protein: ChIP-seq (seedling)
- AT2G35050, kinase superfamily with octicosapeptide/Phox/Bem1p domain-containing protein: ChIP-seq (seedling)
- AT2G35170, Histone H3 K4-specific methyltransferase SET7/9 family protein: ChIP-seq (seedling)
- AT2G35260, CAAX protease self-immunity protein: ChIP-seq (seedling)
- LEA18 (AT2G35300), Late embryogenesis abundant protein, group 1 protein: ChIP-seq (seedling)
- bZIP16 (AT2G35530), basic region/leucine zipper transcription factor 16: ChIP-seq (seedling)
- AT2G35760, Uncharacterized protein family (UPF0497): ChIP-seq (seedling)
- AT2G36300, Integral membrane Yip1 family protein: ChIP-seq (seedling)
- FACE2 (AT2G36305), farnesylated protein-converting enzyme 2: ChIP-seq (seedling)
- AT2G36350, Protein kinase superfamily protein: ChIP-seq (seedling)
- SBE2.1 (AT2G36390), starch branching enzyme 2.1: ChIP-seq (seedling)
- AT2G36520, tRNA-Leu: ChIP-seq (seedling)
- AT2G36550, haloacid dehalogenase-like hydrolase family protein: ChIP-seq (seedling)
- GAMMA-TIP (AT2G36830), gamma tonoplast intrinsic protein: ChIP-seq (seedling)
- RAX2 (AT2G36890), Duplicated homeodomain-like superfamily protein: ChIP-seq (seedling)
- AT2G36950, Heavy metal transport/detoxification superfamily protein: ChIP-seq (seedling)
- NF-YB8 (AT2G37060), nuclear factor Y, subunit B8: ChIP-seq (seedling)
- SOUL-1 (AT2G37970), SOUL heme-binding family protein: ChIP-seq (seedling)
- PECT1 (AT2G38670), phosphorylethanolamine cytidylyltransferase 1: ChIP-seq (seedling)
- AT2G38840, Guanylate-binding family protein: ChIP-seq (seedling)
- AT2G38950, Transcription factor jumonji (jmj) family protein / zinc finger (C5HC2 type) family protein: ChIP-seq (seedling)
- EULS3 (AT2G39050), hydroxyproline-rich glycoprotein family protein: ChIP-seq (seedling)
- AT2G39170, MEF2BNB-like protein: ChIP-seq (seedling)
- AT2G39260, regulator of nonsense transcripts UPF2: ChIP-seq (seedling)
- AT2G39270, P-loop containing nucleoside triphosphate hydrolases superfamily protein: ChIP-seq (seedling)
- AT2G39280, Ypt/Rab-GAP domain of gyp1p superfamily protein: ChIP-seq (seedling)
- PGP1 (AT2G39290), phosphatidylglycerolphosphate synthase 1: ChIP-seq (seedling)
- RCA (AT2G39730), rubisco activase: ChIP-seq (seedling)
- AT2G39980, HXXXD-type acyl-transferase family protein: ChIP-seq (seedling)
- CLC2 (AT2G40060), Clathrin light chain protein: ChIP-seq (seedling)
- AT2G40480, WEB family protein (DUF827): ChIP-seq (seedling)
- AT2G41160, Ubiquitin-associated (UBA) protein: ChIP-seq (seedling)
- AT2G41250, Haloacid dehalogenase-like hydrolase (HAD) superfamily protein: ChIP-seq (seedling)
- GPT (AT2G41490), UDP-glcnac-adolichol phosphate glcnac-1-p-transferase: ChIP-seq (seedling)
- AT2G41710, Integrase-type DNA-binding superfamily protein: ChIP-seq (seedling)
- AT2G41770, transmembrane protein, putative (DUF288): ChIP-seq (seedling)
- AT2G41790, Insulinase (Peptidase family M16) family protein: ChIP-seq (seedling)
- AT2G41980, Protein with RING/U-box and TRAF-like domain: ChIP-seq (seedling)
- AT2G41990, late embryogenesis abundant protein: ChIP-seq (seedling)
- BZIP34 (AT2G42380), Basic-leucine zipper (bZIP) transcription factor family protein: ChIP-seq (seedling)
- MAX2 (AT2G42620), RNI-like superfamily protein: ChIP-seq (seedling)
- AT2G42975, myosin-G heavy chain-like protein: ChIP-seq (seedling)
- AT2G43540, uncharacterized protein: ChIP-seq (seedling)
- CHI (AT2G43570), chitinase: ChIP-seq (seedling)
- HOL2 (AT2G43920), S-adenosyl-L-methionine-dependent methyltransferases superfamily protein: ChIP-seq (seedling)
- AT2G44380, Cysteine/Histidine-rich C1 domain family protein: ChIP-seq (seedling)
- RAB6A (AT2G44610), Ras-related small GTP-binding family protein: ChIP-seq (seedling)
- AT2G45030, Translation elongation factor EFG/EF2 protein: ChIP-seq (seedling)
- AT2G45060, alanine-tRNA ligase: ChIP-seq (seedling)
- PMM (AT2G45790), phosphomannomutase: ChIP-seq (seedling)
- ATI1 (AT2G45980), mesoderm induction early response protein: ChIP-seq (seedling)
- AT2G46160, RING/U-box superfamily protein: ChIP-seq (seedling)
- AT2G46490, uncharacterized protein: ChIP-seq (seedling)
- AT2G46670, CCT motif family protein: ChIP-seq (seedling)
- AT2G46850, Protein kinase superfamily protein: ChIP-seq (seedling)
- GolS1 (AT2G47180), galactinol synthase 1: ChIP-seq (seedling)
- AT2G47370, Calcium-dependent phosphotriesterase superfamily protein: ChIP-seq (seedling)
- MYB12 (AT2G47460), myb domain protein 12: ChIP-seq (seedling)
- AT2G47500, P-loop nucleoside triphosphate hydrolases superfamily protein with CH (Calponin Homology) domain-containing protein: ChIP-seq (seedling)
- AT2G47530, Pollen Ole e 1 allergen and extensin family protein: ChIP-seq (seedling)
- NET3C (AT2G47920), Kinase interacting (KIP1-like) family protein: ChIP-seq (seedling)
- AT3G01160, pre-rRNA-processing ESF1-like protein: ChIP-seq (seedling)
- AT3G01430, NHL domain protein: ChIP-seq (seedling)
- GLCAK (AT3G01640), glucuronokinase G: ChIP-seq (seedling)
- GAUT9 (AT3G02350), galacturonosyltransferase 9: ChIP-seq (seedling)
- ZFN1 (AT3G02830), zinc finger protein 1: ChIP-seq (seedling)
- VTC4 (AT3G02870), Inositol monophosphatase family protein: ChIP-seq (seedling)
- AT3G02890, RING/FYVE/PHD zinc finger superfamily protein: ChIP-seq (seedling)
- AT3G03060, P-loop containing nucleoside triphosphate hydrolases superfamily protein: ChIP-seq (seedling)
- LCAT3 (AT3G03310), lecithin:cholesterol acyltransferase 3: ChIP-seq (seedling)
- AT3G03341, cold-regulated protein: ChIP-seq (seedling)
- SIP1A (AT3G04090), small and basic intrinsic protein 1A: ChIP-seq (seedling)
- SUVR4 (AT3G04380), SET-domain containing protein lysine methyltransferase family protein: ChIP-seq (seedling)
- DAN1 (AT3G04620), Alba DNA/RNA-binding protein: ChIP-seq (seedling)
- AT3G04650, FAD/NAD(P)-binding oxidoreductase family protein: ChIP-seq (seedling)
- ERCC1 (AT3G05210), nucleotide repair protein: ChIP-seq (seedling)
- NP3 (AT3G06030), NPK1-related protein kinase 3: ChIP-seq (seedling)
- AT3G06480, DEAD box RNA helicase family protein: ChIP-seq (seedling)
- AT3G06570, Galactose oxidase/kelch repeat superfamily protein: ChIP-seq (seedling)
- AT3G06665, tRNA-His: ChIP-seq (seedling)
- BCE2 (AT3G06850), 2-oxoacid dehydrogenases acyltransferase family protein: ChIP-seq (seedling)
- AT3G07000, Cysteine/Histidine-rich C1 domain family protein: ChIP-seq (seedling)
- PUB9 (AT3G07360), plant U-box 9: ChIP-seq (seedling)
- AT3G07460, transmembrane protein, putative (Protein of unknown function, DUF538): ChIP-seq (seedling)
- AT3G07470, transmembrane protein, putative (Protein of unknown function, DUF538): ChIP-seq (seedling)
- p24beta2 (AT3G07680), emp24/gp25L/p24 family/GOLD family protein: ChIP-seq (seedling)
- iPGAM2 (AT3G08590), Phosphoglycerate mutase, 2,3-bisphosphoglycerate-independent: ChIP-seq (seedling)
- AT3G08600, transmembrane protein, putative (DUF1191): ChIP-seq (seedling)
- AT3G08930, LMBR1-like membrane protein: ChIP-seq (seedling)
- LHCB4.2 (AT3G08940), light harvesting complex photosystem II: ChIP-seq (seedling)
- AT3G08990, Yippee family putative zinc-binding protein: ChIP-seq (seedling)
- Fes1A (AT3G09350): ChIP-seq (seedling)
- APX2 (AT3G09640), ascorbate peroxidase 2: ChIP-seq (seedling)
- AT3G09850, D111/G-patch domain-containing protein: ChIP-seq (seedling)
- AT3G09860, actin T1-like protein: ChIP-seq (seedling)
- MEE67 (AT3G10110), Mitochondrial import inner membrane translocase subunit Tim17/Tim22/Tim23 family protein: ChIP-seq (seedling)
- AT3G10200, S-adenosyl-L-methionine-dependent methyltransferases superfamily protein: ChIP-seq (seedling)
- HB2 (AT3G10520), hemoglobin 2: ChIP-seq (seedling)
- NUP1 (AT3G10650), nuclear pore complex protein: ChIP-seq (seedling)
- SUN2 (AT3G10730), SAD1/UNC-84 domain protein 2: ChIP-seq (seedling)
- PIRL9 (AT3G11330), plant intracellular ras group-related LRR 9: ChIP-seq (seedling)
- AT3G11780, MD-2-related lipid recognition domain-containing protein / ML domain-containing protein: ChIP-seq (seedling)
- AT3G11800, Expp1 protein: ChIP-seq (seedling)
- ACT11 (AT3G12110), actin-11: ChIP-seq (seedling)
- AT3G12510, MADS-box family protein: ChIP-seq (seedling)
- AT3G12830, SAUR-like auxin-responsive protein family: ChIP-seq (seedling)
- AT3G12970, serine/arginine repetitive matrix-like protein: ChIP-seq (seedling)
- FUS9 (AT3G13550), Ubiquitin-conjugating enzyme family protein: ChIP-seq (seedling)
- PUT4 (AT3G13620), Amino acid permease family protein: ChIP-seq (seedling)
- AT3G13672, TRAF-like superfamily protein: ChIP-seq (seedling)
- AT3G13740, Ribonuclease III family protein: ChIP-seq (seedling)
- AT3G13980, SKI/DACH domain protein: ChIP-seq (seedling)
- AT3G14160, 2-oxoglutarate-dependent dioxygenase family protein: ChIP-seq (seedling)
- CYP72A15 (AT3G14690), cytochrome P450, family 72, subfamily A, polypeptide 15: ChIP-seq (seedling)
- AT3G14750, structural maintenance of chromosomes domain protein: ChIP-seq (seedling)
- AT3G14870, hypothetical protein (DUF641): ChIP-seq (seedling)
- DJ1A (AT3G14990), Class I glutamine amidotransferase-like superfamily protein: ChIP-seq (seedling)

Regulator gene: AT1G49720, abscisic acid responsive element-binding factor 1
